# Diphenhydramine (JP19/INN)
KEGG drug D00300
Also called: Restamin (TN)

[Properties]
- Formula: C17H21NO
- Exact mass: 255.1623
- Mol weight: 255.35

[Efficacy]
- Antiallergic, H1 receptor antagonist

[Targets]
- HRH1

[Pathways of the targets]
- Calcium signaling pathway (hsa04020)
- Neuroactive ligand-receptor interaction (hsa04080)

[Class]
- Anti-allergic agent
- DG01557  Histamine receptor antagonist
- DG01482  Histamine receptor H1 antagonist

[Classification]
- Anatomical Therapeutic Chemical (ATC) classification > D DERMATOLOGICALS > D04 ANTIPRURITICS, INCL. ANTIHISTAMINES, ANESTHETICS, ETC. > D04A ANTIPRURITICS, INCL. ANTIHISTAMINES, ANESTHETICS, ETC. > D04AA Antihistamines for topical use > D04AA32 Diphenhydramine
- Anatomical Therapeutic Chemical (ATC) classification > R RESPIRATORY SYSTEM > R06 ANTIHISTAMINES FOR SYSTEMIC USE > R06A ANTIHISTAMINES FOR SYSTEMIC USE > R06AA Aminoalkyl ethers > R06AA02 Diphenhydramine
- Therapeutic category of drugs in Japan > 2  Agents affecting individual organs > 26  Epidermides > 264  Analgesics, anti-itchings, astringents, anti-inflammatory agents > 2642  Antihistamines for external use
- Classification of Japanese OTC drugs > Agents for integumentary system > 57 Analgesic, antipruritic, astringent, and anti-inflammatory remedies (incl. gel patches)
- Risk category of Japanese OTC drugs > Designated second-class OTC drugs > Inorganic and organic chemicals > Diphenhydramine
- Risk category of Japanese OTC drugs > Second-class OTC drugs > Inorganic and organic chemicals > Diphenhydramine
- Risk category of Japanese OTC drugs > Third-class OTC drugs > Inorganic and organic chemicals > Diphenhydramine
- Drug groups > Anti-allergic agent > DG01557  Histamine receptor antagonist > DG01482  Histamine receptor H1 antagonist > DG00390  Diphenhydramine
- Drug classes > Anti-allergic agent > DG01482  Histamine receptor H1 antagonist
- Target-based classification of drugs > G Protein-coupled receptors > Rhodopsin family > Histamine > HRH1
- Drugs listed in the Japanese Pharmacopoeia > Chemicals

[Comment]
- Diphenhydramine derivative
- Same as: C06960
- Therapeutic category: 2642
- ATC code: D04AA32 R06AA02
- Chemical structure group: DG00390
- Product (DG00390): D00300<JP> D00669<JP/US> D00520<JP/US>

[Cross-references]
- CAS: 58-73-1
- PubChem: 7847366
- ChEBI: 4636
- PDB-CCD: 2PM[PDBj]
- LigandBox: D00300
- J-GLOBAL: J1.390K
